Tricarboxylic acid cycle in Katsuwonus pelamis (Skipjack tuna) (Scomber pelamis)

Class: Carbohydrate metabolism

Sub-pathway: isocitrate from oxaloacetate
Step 1 of 2: Citrate synthase, mitochondrial, gene cs, UniProt Q6S9V7, EC 2.3.3.1
  oxaloacetate + acetyl-CoA + H2O = citrate + CoA + H(+) [RHEA:16845]
  Location: Mitochondrion matrix
  Function: Key enzyme of the Krebs tricarboxylic acid cycle which catalyzes the synthesis of citrate from acetyl coenzyme A and oxaloacetate.
